Organism: Mycobacterium sp. (strain JLS)

Sub-pathway: dUMP from dCTP
Step 1 of 1: dCTP deaminase, dUMP-forming, gene dcd (Mjls_0417), UniProt A3PTK2, EC 3.5.4.30
  dCTP + 2 H2O = dUMP + NH4(+) + diphosphate [RHEA:19205]
  Function: Bifunctional enzyme that catalyzes both the deamination of dCTP to dUTP and the hydrolysis of dUTP to dUMP without releasing the toxic dUTP intermediate.
  Evidence for the pathway: by sequence model

Sub-pathway: dUMP from dCTP (dUTP route)
Step 2 of 2: Deoxyuridine 5'-triphosphate nucleotidohydrolase, gene dut (Mjls_2180), UniProt A3PYI9, EC 3.6.1.23
  dUTP + H2O = dUMP + diphosphate + H(+) [RHEA:10248]
  Cofactors: Mg(2+)
  Function: This enzyme is involved in nucleotide metabolism: it produces dUMP, the immediate precursor of thymidine nucleotides and it decreases the intracellular concentration of dUTP so that uracil cannot be incorporated into DNA.
  Evidence for the pathway: by sequence model

Pathway: dUMP biosynthesis (pyrimidine metabolism) in Mycobacterium sp. (strain JLS).
